MNXR163866: mannosyl-oligosaccharide 1,2-alpha-mannosidase

Reaction: 3 D-mannose + G00012 = G10694 + 3 H2O
Not balanced or not checked.
Compounds:
- D-mannose (MNXM1364107; chebi:4208), C6H12O6, charge 0, SMILES OC[C@H]1OC(O)[C@@H](O)[C@@H](O)[C@@H]1O
- G00012 (MNXM9328; keggG:G00012)
- G10694 (MNXM7899; keggG:G10694)
- H2O (WATER; mnx:WATER), H2O, charge 0, SMILES [H]O[H]
EC numbers: 3.2.1.113 (mannosyl-oligosaccharide 1,2-alpha-mannosidase)

The same reaction in each source database:
- KEGG R12479: G10694 + 3 H2O <=> G00012 + 3 D-Mannose
